Text mining of the figure suggests these Homo sapiens genes: SRC, EGFR, AN, CD4, LDHA
Text mining of the figure suggests these Mus musculus genes: Src, Egfr, Cd4, Ldha

Caption: Summary of the metastatic cascade and pathways promoting brain metastasis. The upward arrows (↑) indicates increased expression, and (↑↑) indicates overexpression. The down arrow (↓) represents a reduction, and (↓↓) represents a significant reduction.Abbreviations: TNBC, triple-negative breast cancer; CSC, cancer stem cell; EMT, epithelial-to-mesenchymal transition; SRSP, self-renewal signaling pathway; STAT, signal transducer and activator of transcription; SRC, protooncogene tyrosine-protein kinase Src; VEGF, vascular endothelial growth factor; EGFR, epidermal growth factor receptor; MMP, matrix metalloproteinase; BBB, blood-brain barrier; BTB, blood–tumor barrier; TAM, tumor-associated macrophage; TIL, tumor-infiltrating lymphocyte; MET, mesenchymal-to-epithelial transition; LDH-A, lactate dehydrogenase A.
Paper: Understanding Patterns of Brain Metastasis in Triple-Negative Breast Cancer and Exploring Potential Therapeutic Targets. Yan Lv, et al. Onco Targets Ther. 2021;14:589-607. PMC7837592, F3
Pathway figure: Understanding Patterns of Brain Metastasis in Triple-Negative Breast Cancer and Exploring Potential Therapeutic Targets
